1,6-anhydro-N-acetylmuramate degradation in Brucella abortus (strain 2308)

Class: Amino-sugar metabolism

Member: Anhydro-N-acetylmuramic acid kinase, gene anmK (BAB1_0944), UniProt Q2YNQ9, EC 2.7.1.170
  1,6-anhydro-N-acetyl-beta-muramate + ATP + H2O = N-acetyl-D-muramate 6-phosphate + ADP + H(+) [RHEA:24952]
  Evidence for the pathway: by sequence model
